PPP1R10 (protein phosphatase 1, regulatory (inhibitor) subunit 10)
Signalling relations curated in SPIKE. Organism: Homo sapiens.

Interacts with: PPP1CA (Y2H) [PMID 15231748]